RHOB: innate immunity interactions
Curated in InnateDB. Organism: Homo sapiens.

- NME2 physically associates with RHOB promoter (physical association; RHOB DNA). chromatin immunoprecipitation assay, epithelial cell of lung, lung adenocarcinoma cell line, PMID 25249619